Data on one enzyme class from the literature (BRENDA) (part 2 of 2)
Reaction: 2 Fe(II)-siderophore + NAD+ + H+ = 2 Fe(III)-siderophore + NADH

Enzyme: EC 1.16.1.7: ferric-chelate reductase (NADH).
Names used:
- AhFRO1; Arachis hypogaea [Ding 2009]
- FC-R; Fragaria sp., Ceratonia siliqua, Citrus trifoliata [Pestana 2013, Pestana 2012]
- FCR; Trifolium pratense, Sorghum bicolor, Hordeum vulgare, Arabidopsis thaliana, Beta vulgaris [Jin 2008, Mikami 2011, Chen 2010, Siso-Terraza 2016]
- Fe deficiency-induced ferric chelate reductase; Trifolium pratense [Jin 2008]
- Fe(III) chelate reductase; Oryza sativa, Saccharomyces cerevisiae, Arabidopsis thaliana, Beta vulgaris [Ishimaru 2007, Jeong 2008, Siso-Terraza 2016]
- Fe(III) reductase; Beta vulgaris [Siso-Terraza 2016]
- Fe(III)-chelate reductase; Prunus dulcis, Prunus persica, Prunus cerasifera, Arachis hypogaea [Molassiotis 2005, Ding 2009]
- Fe(III)EDTA reductase; Paracoccus denitrificans [Dong 2012]
- ferric chelate reductase; Solanum lycopersicum, Arabidopsis thaliana, Sorghum bicolor, Hordeum vulgare, Fragaria sp. [He 2008, Li 2010, Mikami 2011, Pestana 2013]
- ferric reductase oxidase; Oryza sativa, Saccharomyces cerevisiae, Arabidopsis thaliana [Ishimaru 2007, Jeong 2008]
- ferric-chelate reductase; Solanum lycopersicum, Ceratonia siliqua, Citrus trifoliata [Kong 2013, Pestana 2012]
- FRO1; Solanum lycopersicum, Sorghum bicolor, Hordeum vulgare [He 2008, Mikami 2011, Kong 2013]
- FRO2; Arabidopsis thaliana, Sorghum bicolor, Hordeum vulgare, Beta vulgaris [Schagerloef 2006, Mikami 2011, Siso-Terraza 2016]
- FRO6; Saccharomyces cerevisiae [Jeong 2008]
- FRO7; Saccharomyces cerevisiae, Arabidopsis thaliana [Jeong 2008]
- root Fe(III) reductase; Beta vulgaris [Siso-Terraza 2016]

References:
[Molassiotis 2005] Molassiotis, A.; Therios, I.; Dimassi, K.; Diamantidis, G.; Chatzissavvidis, C. Induction of Fe(III)-chelate reductase activity by ethylene and salicylic acid in iron-deficient peach rootstock explants (2005), J. Plant Nutr., 28, 669-682.
[Schagerloef 2006] Schagerloef, U.; Wilson, G.; Hebert, H.; Al-Karadaghi, S.; Haegerhaell, C. Transmembrane topology of FRO2, a ferric chelate reductase from Arabidopsis thaliana (2006), Plant Mol. Biol., 62, 215-221.
[Ishimaru 2007] Ishimaru, Y.; Kim, S.; Tsukamoto, T.; Oki, H.; Kobayashi, T.; Watanabe, S.; Matsuhashi, S.; Takahashi, M.; Nakanishi, H.; Mori, S.; Nishizawa, N.K. Mutational reconstructed ferric chelate reductase confers enhanced tolerance in rice to iron deficiency in calcareous soil (2007), Proc. Natl. Acad. Sci. USA, 104, 7373-7378.
[Jeong 2008] Jeong, J.; Cohu, C.; Kerkeb, L.; Pilon, M.; Connolly, E.L.; Guerinot, M.L. Chloroplast Fe(III) chelate reductase activity is essential for seedling viability under iron limiting conditions (2008), Proc. Natl. Acad. Sci. USA, 105, 10619-10624.
[He 2008] He, X.; Jin, C.; Li, G.; You, G.; Zhou, X.; Zheng, S.J. Use of the modified viral satellite DNA vector to silence mineral nutrition-related genes in plants: silencing of the tomato ferric chelate reductase gene, FRO1, as an example (2008), Sci. China C Life Sci., 51, 402-409.
[Jin 2008] Jin, C.W.; Chen, W.W.; Meng, Z.B.; Zheng, S.J. Iron deficiency-induced increase of root branching contributes to the enhanced root ferric chelate reductase activity (2008), J. Integr. Plant Biol., 50, 1557-1562.
[Ding 2009] Ding, H.; Duan, L.; Wu, H.; Yang, R.; Ling, H.; Li, W.X.; Zhang, F. Regulation of AhFRO1, an Fe(III)-chelate reductase of peanut, during iron deficiency stress and intercropping with maize (2009), Physiol. Plant., 136, 274-283.
[Li 2010] Li, L.Y.; Cai, Q.Y.; Yu, D.S.; Guo, C.H. Overexpression of AtFRO6 in transgenic tobacco enhances ferric chelate reductase activity in leaves and increases tolerance to iron-deficiency chlorosis (2010), Mol. Biol. Rep., 38, 3605-3616.
[Mikami 2011] Mikami, Y.; Saito, A.; Miwa, E.; Higuchi, K. Allocation of Fe and ferric chelate reductase activities in mesophyll cells of barley and sorghum under Fe-deficient conditions (2011), Plant Physiol. Biochem., 49, 513-519.
[Chen 2010] Chen, W.W.; Yang, J.L.; Qin, C.; Jin, C.W.; Mo, J.H.; Ye, T.; Zheng, S.J. Nitric oxide acts downstream of auxin to trigger root ferric-chelate reductase activity in response to iron deficiency in Arabidopsis (2010), Plant Physiol., 154, 810-819.
[Dong 2012] Dong, X.; Zhang, Y.; Zhou, J.; Li, N.; Chen, M. Reduction of Fe(III)EDTA in a NOx scrubber liquor by a denitrifying bacterium and the effects of inorganic sulfur compounds on this process (2012), Biores. Technol., 120, 127-132.
[Kong 2013] Kong, D.; Chen, C.; Wu, H.; Li, Y.; Li, J.; Ling, H.Q. Sequence diversity and enzyme activity of ferric-chelate reductase LeFRO1 in tomato (2013), J. Genet. Genomics, 40, 565-573.
[Pestana 2013] Pestana, M.; Correia, P.; Saavedra, T.; Gama, F.; Dandlen, S.; Nolasco, G.; de Varennes, A. Root ferric chelate reductase is regulated by iron and copper in strawberry plants (2013), J. Plant Nutr., 36, 2035-2047.
[Pestana 2012] Pestana, M.; Gama, F.; Saavedra, T.; de Varennes, A.; Correia, P. The root ferric-chelate reductase of Ceratonia siliqua (L.) and Poncirus trifoliata (L.) Raf. responds differently to a low level of iron (2012), Sci. Hortic., 135, 65-67.
[Siso-Terraza 2016] Siso-Terraza, P.; Rios, J.J.; Abadia, J.; Abadia, A.; Alvarez-Fernandez, A. Flavins secreted by roots of iron-deficient Beta vulgaris enable mining of ferric oxide via reductive mechanisms (2016), New Phytol., 209, 733-745 .